Kluyveromyces_marxianus-GEM: Other types of O-glycan biosynthesis
Organism: Kluyveromyces marxianus
9 reactions and 11 genes.

1. G10614[m]+G10842[m]<=>G10620[m]+G10843[m] (r_0904), EC 2.4.1.-
   G10614 + G10842 ⇌ G10620 + G10843  (mitochondrion)
   Genes: MNN1

2. G10614[m]+G10843[m]<=>G10620[m]+G11055[m] (r_0905), EC 2.4.1.-
   G10614 + G10843 ⇌ G10620 + G11055  (mitochondrion)
   Genes: MNN1

3. G10614[r]+mannan[r]<=>G10620[r]+G10737[r] (r_0906), EC 2.4.1.-
   G10614 + mannan ⇌ G10620 + G10737  (endoplasmic Reticulum)
   Genes: KTR3 or YUR1

4. G10614[r]+G10737[r]<=>G10620[r]+G10842[r] (r_0907), EC 2.4.1.-
   G10614 + G10737 ⇌ G10620 + G10842  (endoplasmic Reticulum)
   Genes: KTR3 or YUR1

5. dolichyl D-mannosyl phosphate[c]<=>dolichyl phosphate[c]+mannan[c] (r_0908), EC 2.4.1.109
   dolichyl D-mannosyl phosphate ⇌ dolichyl phosphate + H+ + mannan  (cytoplasm)
   Genes: PMT1 or PMT2 or PMT4 or PMT6 or PMT7

6. G10614[c]+mannan[c]<=>G10620[c]+G10737[c] (r_0902), EC 2.4.1.-
   G10614 + mannan ⇌ G10620 + G10737  (cytoplasm)
   Genes: KTR1 or KTR1 or MNT2

7. G10614[c]+G10842[c]<=>G10620[c]+G10843[c] (r_0900), EC 2.4.1.-
   G10614 + G10842 ⇌ G10620 + G10843  (cytoplasm)
   Genes: MNN1 or MNN1 or PAN1

8. G10614[c]+G10843[c]<=>G10620[c]+G11055[c] (r_0901), EC 2.4.1.-
   G10614 + G10843 ⇌ G10620 + G11055  (cytoplasm)
   Genes: MNN1 or MNN1 or PAN1

9. G10614[c]+G10737[c]<=>G10620[c]+G10842[c] (r_0903), EC 2.4.1.-
   G10614 + G10737 ⇌ G10620 + G10842  (cytoplasm)
   Genes: KTR1 or KTR1 or MNT2